MNXR121552: type 2 galactoside alpha-(1,2)-fucosyltransferase

Reaction: GDP + a Lewis y epitope = GDP-beta-L-fucose + a beta-D-galactosyl-(1->4)-[alpha-L-fucosyl-(1->3)]-N-acetyl-beta-D-glucosaminyl derivative
Not balanced or not checked.
EC numbers: 2.4.1.344 (type 2 galactoside alpha-(1,2)-fucosyltransferase)

The same reaction in each source database:
- MetaCyc RXN-18263: GDP-beta-L-fucose + a Lewis x epitope => a Lewis y epitope + GDP + H+
